Increased, Viral susceptibility
Key event 576, AOP-Wiki

Level of organisation: Individual
Component: process increased susceptibility to viral infection (MP:0002418), action increased
Upstream events: Suppression, Immune system
Downstream events: impaired, Development; Abnormal, Foraging activity and behavior

Part of:
- Suppression of immune system contributes to impaired development and leads to colony loss/failure (AOP 84, as key event)
- Suppression of immune system contributes to abnormal foraging and leads to colony loss/failure (AOP 85, as key event)